MNXR174569: Mg2+-ATPase

Reaction: H(+) [side 1] + ADP [side 1] + 1-octadecanoyl-2-(9Z,12Z,15Z-octadecatrienoyl)-sn-glycero-3-phosphocholine [side 2] + phosphate [side 1] = ATP [side 1] + 1-octadecanoyl-2-(9Z,12Z,15Z-octadecatrienoyl)-sn-glycero-3-phosphocholine [side 1] + H2O [side 1]
Mass and charge balanced. Transport between compartments.
Compounds:
- H(+) (MNXM1; mnx:PROTON), H, charge 1, SMILES [H+]
- ADP (MNXM40333; chebi:456216), C10H12N5O10P2, charge -3, SMILES NC1=NC=NC2=C1N=CN2[C@@H]1O[C@H](COP(=O)([O-])OP(=O)([O-])[O-])[C@@H](O)[C@H]1O
- 1-octadecanoyl-2-(9Z,12Z,15Z-octadecatrienoyl)-sn-glycero-3-phosphocholine (MNXM69546; chebi:78022), C44H82NO8P, charge 0, SMILES CC/C=C\C/C=C\C/C=C\CCCCCCCC(=O)O[C@H](COC(=O)CCCCCCCCCCCCCCCCC)COP(=O)([O-])OCC[N+](C)(C)C
- phosphate (MNXM9; chebi:43474), HO4P, charge -2, SMILES [H]OP(=O)([O-])[O-]
- ATP (MNXM3; chebi:30616), C10H12N5O13P3, charge -4, SMILES NC1=NC=NC2=C1N=CN2[C@@H]1O[C@H](COP(=O)([O-])OP(=O)([O-])OP(=O)([O-])[O-])[C@@H](O)[C@H]1O
- H2O (WATER; mnx:WATER), H2O, charge 0, SMILES [H]O[H]
EC numbers: 3.6.3.1 (Transferred entry: 7.6.2.1)

The same reaction in each source database:
- ModelSEED rxn18242 (Mg2+-ATPase; 3.6.3.1-RXN.ce.metaexp.CPD-8281_CPD-8281; ATP phosphohydrolase (phospholipid-flipping); aminophospholipid-transporting ATPase; flippase; phospholipid-translocating ATPase): H2O [inside] + ATP [inside] + 1-18:0-2-18:3-phosphatidylcholine [inside] = ADP [inside] + Phosphate [inside] + H+ [inside] + 1-18:0-2-18:3-phosphatidylcholine [outside]
